Compound: Cefetamet pivoxil hydrochloride
KEGG compound C13089

## Properties
- Formula: C20H25N5O7S2. HCl
- Exact mass: 547.0962
- Mol weight: 548.0327

## Comment
- Same as: D01629

## Cross-references
- CAS: 111696-23-2
- PubChem: 585153
- ChEBI: 31369
- NIKKAJI: J430.092K
